Pathway figure: Narrative review for the Hippo-YAP pathway in cancer survival and immunity: the Yin-Yang dynamics
Paper: A narrative review for the Hippo-YAP pathway in cancer survival and immunity: the Yin-Yang dynamics. Ruochong Wang, et al. Transl Cancer Res. 2022 Jan;11(1):262-275. PMC8841479, F4
Automatic matches of the figure's words to Homo sapiens gene names (unchecked): LATS1, LATS2, MDM2, RAF1

Caption: The conflicting relationship between the Hippo pathway and apoptosis. (A) LATS1/2 helps p53 bind to the proapoptotic promoter by promoting apoptosis-stimulating protein of p53-1 (ASPP) entry into the nucleus and inhibiting YAP and murine double minute2 (MDM2); at the same time, p53 also actively regulates LATS2, thus forming a positive loop of LATS1/2 and p53. (B) Having received the signal of genotoxic stress, the non-receptor tyrosine kinase c-Abl phosphorylates p73 and YAP at different tyrosine sites, different from the phosphorylation by LATS, the latter being able to stabilize p73 after phosphorylation. Furthermore, c-Abl is a negative regulator of TEADs, which co-activates anti-apoptotic target genes with YAP. (C) The MST2-Raf1 complex prevents MST2 activation. The complex can be abolished and the inactivation can be reversed by RAS association domain family 1A (RASSF1A). When RASSF1A is present, LATS1/2 does not isolate YAP outside the nucleus, but facilitates its entry into the nucleus and binding to p73, thereby transcribing proapoptotic genes. Although YAP is not phosphorylated at tyrosine sites at this point, it exerts a proapoptotic effect. It is LATS1/2 that plays the ‘the Yin-Yang dynamics’ role. (D) Instead of dampening apoptosis by disrupting LATS2-ASPP1 binding, YAP upregulates p53 expression, bringing about apoptosis by directly binding to TP53 gene promoter, but the transcription factor remains unknown. p53 can bind to the YAP promoter and upregulate YAP expression as well, forming another positive loop.
